BAF complex
Homo sapiens, CORUM

Since the authors did not specify Actin as well as Actin-like protein 6 and ARID1, we used isoform ACTB, isoform ACTL6A or isoform ARID1A, respectively. At the time of annotation, the additional member BAF110 of the protein complex was not found in the UniProt database.

Functions: DNA binding; nucleus; DNA topological change; positive regulation of DNA-templated transcription; chromosome organization
Cell line: KB cells
Purification: affinity chromatography technology; coimmunoprecipitation
Reference: PMID 11078522

Subunits (13):
- SMARCA2 (SWI/SNF related BAF chromatin remodeling complex subunit ATPase 2): Probable global transcription activator SNF2L2
- SMARCD1 (SWI/SNF related BAF chromatin remodeling complex subunit D1): SWI/SNF-related matrix-associated actin-dependent regulator of chromatin subfamily D member 1
- ARID1A (AT-rich interaction domain 1A): AT-rich interactive domain-containing protein 1A
- SMARCC2 (SWI/SNF related BAF chromatin remodeling complex subunit C2): SWI/SNF complex subunit SMARCC2
- SMARCB1 (SWI/SNF related BAF chromatin remodeling complex subunit B1): SWI/SNF-related matrix-associated actin-dependent regulator of chromatin subfamily B member 1
- ACTL6B (actin like 6B): Actin-like protein 6B
- SMARCE1 (SWI/SNF related BAF chromatin remodeling complex subunit E1): SWI/SNF-related matrix-associated actin-dependent regulator of chromatin subfamily E member 1
- ACTB (actin beta): Actin, cytoplasmic 1
- SMARCC1 (SWI/SNF related BAF chromatin remodeling complex subunit C1): SWI/SNF complex subunit SMARCC1
- SMARCA4 (SWI/SNF related BAF chromatin remodeling complex subunit ATPase 4): Transcription activator BRG1
- ACTG1 (actin gamma 1): Actin, cytoplasmic 2
- ARID1B (AT-rich interaction domain 1B): AT-rich interactive domain-containing protein 1B
- ACTL6A (actin like 6A): Actin-like protein 6A
